Subunit: PNMT
Organism: Homo sapiens

Complexes listed under this subunit:
1. Epinephrine_byPNMT: PNMT x2 [CellPhoneDB, PDB; PDB:3kqv, PDB:3kpv, PDB:4mq4, PDB:2g72, PDB:3kr1, PDB:6ws1, PDB:3kpj, PDB:3kqm]